Organism: Alteromonadales
Source: RegPrecise 3
Regulator type: Transcription factor
Regulation mode: activator
Genomes: Idiomarina loihiensis L2TR (6 genes); Idiomarina baltica OS145 (10 genes); Pseudoalteromonas haloplanktis TAC125 (4 genes); Glaciecola sp. HTCC2999 (6 genes); Pseudoalteromonas atlantica T6c (7 genes)
Most common sites: ACCTTATAGTAGCTTTATAGT, ACCTTATAGTAACTTTATAGT, ACCTTCCAGTAACTAGAAGGT, ACCCTATACTTGGTATAGAGT, ACTCTATACTTAGTATAGACT

Regulated gene orthologs, most conserved first:
- czcD (Co/Zn/Cd efflux protein): 4 of 5 genomes (IL1636, OS145_03758, GHTCC_010100000545, Patl_2025)
- czcC (Heavy metal efflux RND outer membrane protein): 4 of 5 genomes (OS145_01742, PSHAa0577, GHTCC_010100000555, Patl_2029)
- czcB (Heavy metal efflux RND transporter, membrane fusion protein): 4 of 5 genomes (OS145_01737, PSHAa0578, GHTCC_010100000560, Patl_2030)
- czcA (Heavy metal efflux RND transmembrane protein): 4 of 5 genomes (OS145_01732, PSHAa0579, GHTCC_010100000565, Patl_2031)
- lspA (Lipoprotein signal peptidase (EC 3.4.23.36)): 2 of 5 genomes (IL1635, OS145_03763)
- czcD2 (Co/Zn/Cd efflux protein): 2 of 5 genomes (IL0632, OS145_03978)
- lspA2 (Lipoprotein signal peptidase (EC 3.4.23.36)): 2 of 5 genomes (IL0633, OS145_03973)
- ATW7_03852 (conserved protein of unknown function): 1 of 5 genomes (PSHAa0576)

Regulog: CadR-PbrR - Alteromonadales
Biological process: Lead resistance; Cadmium resistance
Effector: Lead ion, (Pb2+); Cadmium, ion (Cd2+)
Regulator family: MerR
